Pathway: protoporphyrin-IX biosynthesis
Organism: Mycobacterium ulcerans (strain Agy99)

Class: Porphyrin-containing compound metabolism

Sub-pathway: 5-aminolevulinate from L-glutamyl-tRNA(Glu)
Step 1 of 2: Glutamyl-tRNA reductase, gene hemA (MUL_4598), UniProt A0PW28, EC 1.2.1.70
  (S)-4-amino-5-oxopentanoate + tRNA(Glu) + NADP(+) = L-glutamyl-tRNA(Glu) + NADPH + H(+) [RHEA:12344]
  Evidence for the pathway: by sequence model
Step 2 of 2: Glutamate-1-semialdehyde 2,1-aminomutase, gene hemL (MUL_0623), UniProt A0PLS0, EC 5.4.3.8
  (S)-4-amino-5-oxopentanoate = 5-aminolevulinate [RHEA:14265]
  Cofactors: pyridoxal 5'-phosphate
  Location: Cytoplasm
  Evidence for the pathway: by sequence model

Sub-pathway: coproporphyrinogen-III from 5-aminolevulinate
Step 2 of 4: Porphobilinogen deaminase, gene hemC (MUL_4599), UniProt A0PW29, EC 2.5.1.61
  4 porphobilinogen + H2O = hydroxymethylbilane + 4 NH4(+) [RHEA:13185]
  Cofactors: dipyrromethane
  Evidence for the pathway: by sequence model
Step 4 of 4: Uroporphyrinogen decarboxylase, gene hemE (MUL_3312), UniProt A0PT34, EC 4.1.1.37
  uroporphyrinogen III + 4 H(+) = coproporphyrinogen III + 4 CO2 [RHEA:19865]
  Location: Cytoplasm
  Function: Catalyzes the decarboxylation of four acetate groups of uroporphyrinogen-III to yield coproporphyrinogen-III.
  Evidence for the pathway: by sequence model
